Rhesus blood group glycoprotein
KEGG ortholog K06579
Symbol: RH, CD240

Diseases:
* Rh-induced hemolytic disease of the fetus and newborn (H02799)

Functional classification:
* KEGG Orthology (KO) > Brite Hierarchies > Protein families: signaling and cellular processes > Transporters
* KEGG Orthology (KO) > Brite Hierarchies > Protein families: signaling and cellular processes > CD molecules
* Transporters > Other transporters > Pores ion channels
* CD molecules > Proteins

Genes in model organisms:
* Homo sapiens (human): RHCE, RHD
* Mus musculus (house mouse): Rhd
* Rattus norvegicus (rat): Rhd

Cross-references:
* GO: 0008519
* TC: 1.A.11.4.3

References:
* Avent ND and Reid ME. The Rh blood group system: a review. Blood 95:375-87 (2000)
